MNXR188015: reaction in the MetaNetX namespace

Reaction: 5-dehydroavenasterol (MNXM1371933) + 2 FERRICYTOCHROME-B5 (MNXM726595) + 2 H2O (WATER) = 2 FERROCYTOCHROME-B5 (MNXM726613) + O2 (MNXM735438) + avenasterol (MNXM737159)
Not balanced or not checked.
Compounds:
- 5-dehydroavenasterol (MNXM1371933; metacycM:CPD-4126), C29H46O, charge 0, SMILES C/C=C(/CC[C@@H](C)[C@H]1CC[C@H]2C3=CC=C4C[C@@H](O)CC[C@]4(C)[C@H]3CC[C@]12C)C(C)C
- FERRICYTOCHROME-B5 (MNXM726595; seedM:cpd27029), C34H30FeN4O4*, charge -1, SMILES [*][Fe-]123N4C5=CC6=C(C=C)C(C)=C(C=C7C(C)=C(CCC(=O)[O-])C(=[N+]71)[CH+]C1=C(CCC(=O)[O-])C(C)=C(C=C4C(C=C)=C5C)N12)N63
- H2O (WATER; mnx:WATER), H2O, charge 0, SMILES [H]O[H]
- FERROCYTOCHROME-B5 (MNXM726613; seedM:cpd27031), C34H30FeN4O4*, charge -2, SMILES [*][Fe-2]123N4C5=CC6=C(C=C)C(C)=C(C=C7C(C)=C(CCC(=O)[O-])C(=[N+]71)[CH+]C1=C(CCC(=O)[O-])C(C)=C(C=C4C(C=C)=C5C)N12)N63
- O2 (MNXM735438; chebi:15379), O2, charge 0, SMILES O=O
- avenasterol (MNXM737159; chebi:166888), C29H48O, charge 0, SMILES C/C=C(/CC[C@@H](C)[C@H]1CC[C@H]2C3=CC[C@H]4C[C@@H](O)CC[C@]4(C)[C@H]3CC[C@]12C)C(C)C

The same reaction in each source database:
- ModelSEED rxn48457: O2 + 2 H+ + avenasterol + 2 FERROCYTOCHROME-B5 = 2 H2O + 5-Dehydroavenasterol + 2 FERRICYTOCHROME-B5
